Curated chemical-gene interactions, Comparative Toxicogenomics Database
Organism: Mus musculus

Interactions in context:
- [Sulindac co-treated with the compound] results in decreased activity of AMD1 protein (PMID 17474863)
- the compound metabolite inhibits the reaction [Lipopolysaccharides results in increased activity of NOS2 protein] (PMID 22366099)
- the compound metabolite inhibits the reaction [Lipopolysaccharides results in increased expression of NOS2 mRNA] (PMID 22366099)
- the compound metabolite inhibits the reaction [Lipopolysaccharides results in increased expression of NOS2 protein] (PMID 22366099)
- [the compound metabolite results in decreased expression of NOS2 protein] which results in decreased chemical synthesis of Nitric Oxide (PMID 22366099)
- ODC1 protein results in increased abundance of the compound (PMID 22555848)
- SLCO1A1 protein affects the abundance of the compound (PMID 21561886)

Effects on cell and tissue processes:
- [Glucose affects amine metabolic process] which results in decreased abundance of the compound, in Islets of Langerhans (PMID 40638403)

Compound: Putrescine (MeSH D011700)
